Quinacrine
Homo sapiens, Comparative Toxicogenomics Database, MeSH D011796

Quinacrine results in decreased expression of protein:
- CCND1, CTNNB1, GLI1, MYC (PMID 28720477)
- BTRC (PMID 28867437)

Quinacrine results in decreased phosphorylation of protein:
- KDR, PLCG1, PTK2 (PMID 35724837)
- MAPK1, MAPK3 (PMID 28867437)

Quinacrine results in increased expression of mRNA:
- BAX, FOXP3, MIR183 (PMID 28867437)
- GSK3B (PMID 28720477)

Quinacrine results in increased cleavage of protein:
- CASP3, CASP9, PARP1 (PMID 28867437)

Quinacrine results in increased activity of protein:
- CASP3 (PMID 28720477)
- TP53 (PMID 12082016)

Quinacrine results in increased expression of protein:
- CSNK1A1 (PMID 28720477)
- FOXP3 (PMID 28867437)

Quinacrine results in decreased expression of mRNA:
- CDKN1A (PMID 32910239)

Quinacrine results in decreased activity of protein:
- KCNH2 (PMID 28551711)

Quinacrine affects the activity of protein:
- TP53 (PMID 35435491)

Interactions in context:
- ABCB1 protein results in increased transport of Quinacrine (PMID 16581945)
- Elacridar inhibits the reaction [ABCB1 protein results in increased transport of Quinacrine] (PMID 16581945)
- Quinacrine results in decreased activity of and results in increased phosphorylation of ACACA protein (PMID 35724837)
- 4-(4-fluorophenyl)-2-(4-hydroxyphenyl)-5-(4-pyridyl)imidazole inhibits the reaction [Quinacrine results in increased expression of BAX mRNA] (PMID 28867437)
- 4-(4-fluorophenyl)-2-(4-hydroxyphenyl)-5-(4-pyridyl)imidazole inhibits the reaction [Quinacrine results in increased expression of BAX protein] (PMID 28867437)
- BAX protein results in increased susceptibility to Quinacrine (PMID 16177561)
- BTRC protein inhibits the reaction [Quinacrine results in increased expression of BAX protein] (PMID 28867437)
- mithramycin A inhibits the reaction [Quinacrine results in increased expression of BAX mRNA] (PMID 28867437)
- mithramycin A inhibits the reaction [Quinacrine results in increased expression of BAX protein] (PMID 28867437)
- Quinacrine promotes the reaction [SP1 protein binds to BAX promoter] (PMID 28867437)
- Quinacrine results in increased expression of and affects the localization of BAX protein (PMID 28867437)
- 4-(4-fluorophenyl)-2-(4-hydroxyphenyl)-5-(4-pyridyl)imidazole inhibits the reaction [Quinacrine results in decreased expression of BTRC protein] (PMID 28867437)
- BTRC protein inhibits the reaction [Quinacrine results in increased expression of SP1 protein] (PMID 28867437)
- FOXP3 protein affects the reaction [Quinacrine results in decreased expression of BTRC protein] (PMID 28867437)
- MIR183 mRNA affects the reaction [Quinacrine results in decreased expression of BTRC protein] (PMID 28867437)
- Quinacrine results in decreased expression of and results in decreased stability of BTRC mRNA (PMID 28867437)
- GSK3B protein affects the reaction [Quinacrine results in increased activity of CASP3 protein] (PMID 28720477)
- GSK3B protein affects the reaction [Quinacrine results in decreased expression of CCND1 protein] (PMID 28720477)
- GSK3B protein affects the reaction [Quinacrine results in increased expression of CSNK1A1 protein] (PMID 28720477)
- GSK3B protein affects the reaction [Quinacrine results in decreased expression of CTNNB1 protein] (PMID 28720477)
- CYP1A1 protein results in increased metabolism of Quinacrine (PMID 16581945)
- CYP3A4 protein results in increased metabolism of Quinacrine (PMID 16581945)
- CYP3A5 protein results in increased metabolism of Quinacrine (PMID 16581945)
- 4-(4-fluorophenyl)-2-(4-hydroxyphenyl)-5-(4-pyridyl)imidazole inhibits the reaction [Quinacrine results in increased expression of FOXP3 mRNA] (PMID 28867437)
- 4-(4-fluorophenyl)-2-(4-hydroxyphenyl)-5-(4-pyridyl)imidazole inhibits the reaction [Quinacrine results in increased expression of FOXP3 protein] (PMID 28867437)
- FOXP3 protein affects the reaction [Quinacrine results in increased expression of MIR183 mRNA] (PMID 28867437)
- FOXP3 protein affects the reaction [Quinacrine results in increased expression of SP1 protein] (PMID 28867437)
- GSK3B protein affects the reaction [Quinacrine results in decreased expression of GLI1 protein] (PMID 28720477)
- GSK3B protein affects the reaction [Quinacrine results in decreased expression of MYC protein] (PMID 28720477)
- Quinacrine results in increased expression of and results in decreased phosphorylation of GSK3B protein (PMID 28720477)
- 4-(4-fluorophenyl)-2-(4-hydroxyphenyl)-5-(4-pyridyl)imidazole inhibits the reaction [Quinacrine results in decreased phosphorylation of MAPK1 protein] (PMID 28867437)
- Acetylcysteine inhibits the reaction [Quinacrine results in decreased phosphorylation of MAPK1 protein] (PMID 28867437)
- 4-(4-fluorophenyl)-2-(4-hydroxyphenyl)-5-(4-pyridyl)imidazole inhibits the reaction [Quinacrine results in decreased phosphorylation of MAPK3 protein] (PMID 28867437)
- Acetylcysteine inhibits the reaction [Quinacrine results in decreased phosphorylation of MAPK3 protein] (PMID 28867437)
- MIR183 mRNA affects the reaction [Quinacrine results in increased expression of SP1 protein] (PMID 28867437)
- Quinacrine binds to and results in decreased activity of NQO2 protein (PMID 15078100)
- 4-(4-fluorophenyl)-2-(4-hydroxyphenyl)-5-(4-pyridyl)imidazole inhibits the reaction [Quinacrine results in increased expression of SP1 protein] (PMID 28867437)
- Quinacrine results in increased expression of and results in increased stability of SP1 protein (PMID 28867437)
- Quinacrine inhibits the reaction [Poly I-C results in increased activity of TLR3 protein] (PMID 21398612)
- Quinacrine results in increased stability of and results in increased activity of TP53 protein (PMID 16177561)

Effects on cell and tissue processes:
- Quinacrine results in decreased angiogenesis, in Brain, Endothelial Cells, Tumor Cells, Cultured (PMID 35724837)
- [Quinacrine results in decreased angiogenesis] which results in decreased tube formation, in Brain, Endothelial Cells, Tumor Cells, Cultured (PMID 35724837)
- BAX protein affects the reaction [Quinacrine results in increased apoptotic process], in U937 Cells (PMID 28867437)
- benzyloxycarbonylvalyl-alanyl-aspartyl fluoromethyl ketone inhibits the reaction [Quinacrine results in increased apoptotic process], in Brain, Endothelial Cells, Tumor Cells, Cultured (PMID 35724837)
- dorsomorphin inhibits the reaction [Quinacrine results in increased apoptotic process], in Brain, Cell Line, Tumor (PMID 35724837)
- GSK3B protein affects the reaction [Quinacrine results in increased apoptotic process], in Mouth, Neoplastic Stem Cells, Cell Line, Tumor (PMID 28720477)
- Quinacrine results in increased apoptotic process, in U937 Cells (PMID 28867437)
- Quinacrine results in increased apoptotic process, in Mouth, Neoplastic Stem Cells, Cell Line, Tumor (PMID 28720477)
- Quinacrine results in increased apoptotic process, in Brain, Cell Line, Tumor (PMID 35724837)
- Quinacrine results in increased apoptotic process, in Brain, Endothelial Cells, Tumor Cells, Cultured (PMID 35724837)
- [Quinacrine results in increased apoptotic process] which results in increased DNA catabolic process, in Brain, Cell Line, Tumor (PMID 35724837)
- Quinacrine affects ATP metabolic process, in Brain, Cell Line, Tumor (PMID 35724837)
- [Quinacrine affects ATP metabolic process] which results in decreased abundance of Adenosine Triphosphate, in Brain, Cell Line, Tumor (PMID 35724837)
- 4-(4-fluorophenyl)-2-(4-hydroxyphenyl)-5-(4-pyridyl)imidazole inhibits the reaction [Quinacrine results in increased cell death], in HL-60 Cells (PMID 28867437)
- Acetylcysteine inhibits the reaction [Quinacrine results in increased cell death], in U937 Cells (PMID 28867437)
- benzoylcarbonyl-aspartyl-glutamyl-valyl-aspartyl-fluoromethyl ketone inhibits the reaction [Quinacrine results in increased cell death], in U937 Cells (PMID 28867437)
- benzyloxycarbonyl-valyl-alanyl-aspartic acid analog inhibits the reaction [Quinacrine results in increased cell death], in U937 Cells (PMID 28867437)
- Quinacrine results in increased cell death, in U937 Cells (PMID 28867437)
- Quinacrine results in increased cell death, in HL-60 Cells (PMID 28867437)
- Quinacrine promotes the reaction [Calcitriol results in decreased cell population proliferation], in Osteoblasts, Cell Line, Tumor (PMID 10449625)
- Quinacrine promotes the reaction [Temozolomide results in decreased cell population proliferation], in Brain, Endothelial Cells, Tumor Cells, Cultured (PMID 35724837)
- Quinacrine results in decreased cell population proliferation, in Osteoblasts, Cell Line, Tumor (PMID 10449625)
- Quinacrine results in decreased cell population proliferation, in Brain, Cell Line, Tumor (PMID 35724837)
- Quinacrine results in decreased cell population proliferation, in Brain, Endothelial Cells, Tumor Cells, Cultured (PMID 35724837)
- Temozolomide promotes the reaction [Quinacrine results in decreased cell population proliferation], in Brain, Cell Line, Tumor (PMID 35724837)
- Temozolomide promotes the reaction [Quinacrine results in decreased cell population proliferation], in Brain, Endothelial Cells, Tumor Cells, Cultured (PMID 35724837)
- Quinacrine results in increased DNA modification, in Brain, Cell Line, Tumor (PMID 35724837)
- [Quinacrine results in increased DNA modification] which results in increased abundance of 8-Hydroxy-2'-Deoxyguanosine, in Brain, Cell Line, Tumor (PMID 35724837)
- Quinacrine inhibits the reaction [tcdA protein, Clostridium difficile results in decreased filamentous actin], in Colon, Cell Line, Tumor (PMID 18381687)
- Quinacrine inhibits the reaction [[Guanosine 5'-O-(3-Thiotriphosphate) co-treated with Tetradecanoylphorbol Acetate] results in increased positive regulation of phospholipase A2 activity], in Blood Platelets (PMID 8928743)
- Quinacrine inhibits the reaction [[[Guanosine 5'-O-(3-Thiotriphosphate) co-treated with Tetradecanoylphorbol Acetate] results in increased positive regulation of phospholipase A2 activity] which results in increased abundance of Arachidonic Acid], in Blood Platelets (PMID 8928743)
- Quinacrine inhibits the reaction [[Guanosine 5'-O-(3-Thiotriphosphate) co-treated with Tetradecanoylphorbol Acetate] results in increased positive regulation of phospholipase D activity], in Blood Platelets (PMID 8928743)
- Quinacrine inhibits the reaction [[[Guanosine 5'-O-(3-Thiotriphosphate) co-treated with Tetradecanoylphorbol Acetate] results in increased positive regulation of phospholipase D activity] which results in increased abundance of Phosphatidic Acids], in Blood Platelets (PMID 8928743)
- Acetylcysteine inhibits the reaction [Quinacrine results in increased reactive oxygen species biosynthetic process], in U937 Cells (PMID 28867437)
- Quinacrine inhibits the reaction [Tetradecanoylphorbol Acetate results in increased reactive oxygen species biosynthetic process], in Endothelial Cells (PMID 10865939)
- Quinacrine results in increased reactive oxygen species biosynthetic process, in U937 Cells (PMID 28867437)
- Quinacrine affects reactive oxygen species metabolic process, in Brain, Cell Line, Tumor, Intracellular Space (PMID 35724837)
- [Quinacrine affects reactive oxygen species metabolic process] which results in increased abundance of 8-Hydroxy-2'-Deoxyguanosine, in Brain, Cell Line, Tumor (PMID 35724837)
- [Quinacrine affects reactive oxygen species metabolic process] which results in increased abundance of Reactive Oxygen Species, in Brain, Cell Line, Tumor, Intracellular Space (PMID 35724837)
- BAX protein affects the reaction [Quinacrine affects regulation of mitochondrial membrane potential], in U937 Cells (PMID 28867437)
- Quinacrine affects regulation of mitochondrial membrane potential, in U937 Cells (PMID 28867437)
- Quinacrine affects regulation of mitochondrial membrane potential, in Brain, Cell Line, Tumor, Mitochondria (PMID 35724837)
- Quinacrine results in increased release of cytochrome c from mitochondria, in U937 Cells (PMID 28867437)
- Quinacrine inhibits the reaction [[Guanosine 5'-O-(3-Thiotriphosphate) co-treated with Tetradecanoylphorbol Acetate] results in increased serotonin secretion by platelet], in Blood Platelets (PMID 8928743)
- [ABCB1 protein results in increased transepithelial transport] which results in increased transport of Quinacrine, in Madin Darby Canine Kidney Cells (PMID 16581945)
- Elacridar inhibits the reaction [[ABCB1 protein results in increased transepithelial transport] which results in increased transport of Quinacrine], in Madin Darby Canine Kidney Cells (PMID 16581945)
